Fast Green FCF
organism not stated, Comparative Toxicogenomics Database, MeSH C007704

Interactions in context:
- Fast Green FCF inhibits the reaction [APP protein binds to and results in increased polymerization of APP protein] (PMID 33352157)

Effects on cell and tissue processes:
- Fast Green FCF results in decreased amyloid fibril formation (PMID 33352157)
